Pathway figure: Quercetin Prevents Oxidative Stress-Induced Injury of Periodontal Ligament Cells and Alveolar Bone Loss in Periodontitis
Paper: Quercetin Prevents Oxidative Stress-Induced Injury of Periodontal Ligament Cells and Alveolar Bone Loss in Periodontitis. Yu Wei, et al. Drug Des Devel Ther. 2021;15:3509-3522. PMC8366957, F7
Automatic matches of the figure's words to Homo sapiens gene names (unchecked): KEAP1, NQO1, GPX3, CAT

Caption: A model illustrating quercetin protects PDLCs against OS via activation of the NRF2 signaling pathway. The ability of proliferate and osteogenic differentiation in PDLCs are impaired under OS. In addition, increased ROS can also damage the DNA double strands and induce cellular senescence through the p53/p21 signaling pathway. Moreover, quercetin protects PDLCs against OS, through increasing the expression and nuclear localization of NRF2, which combines with antioxidant response element (ARE) to promote the expression of antioxidant enzymes or substances such as HO-1,NQO-1, GPx3, CAT and SOD.
